MNXR123853: reaction in the MetaNetX namespace

Reaction: glucobrassicanapin(1-) (MNXM1371369) + methanesulfonate (MNXM1485) + 2 H(+) (MNXM1) = glucoalyssin (MNXM1371886) + O2 (MNXM735438)
Mass and charge balanced.
Compounds:
- glucobrassicanapin(1-) (MNXM1371369; chebi:5397), C12H20NO9S2, charge -1, SMILES C=CCCC/C(=N/OS(=O)(=O)[O-])S[C@@H]1O[C@H](CO)[C@@H](O)[C@H](O)[C@H]1O
- methanesulfonate (MNXM1485; chebi:25224), CH3O3S, charge -1, SMILES [H]C([H])([H])S(=O)(=O)[O-]
- H(+) (MNXM1; mnx:PROTON), H, charge 1, SMILES [H+]
- glucoalyssin (MNXM1371886; chebi:5395), C13H25NO10S3, charge 0, SMILES CS(=O)CCCCC/C(=N/OS(=O)(=O)O)S[C@@H]1O[C@H](CO)[C@@H](O)[C@H](O)[C@H]1O
- O2 (MNXM735438; chebi:15379), O2, charge 0, SMILES O=O
EC numbers: 1.14.11.M8

The same reaction in each source database:
- MetaCyc RXNQT-4344: glucoalyssin + dioxygen => glucobrassicanapin + methanesulfonate + H+
- ModelSEED rxn42263: O2 + Glucoalyssin = H+ + Glucobrassicanapin + methanesulfonate
